Pathway: betaine biosynthesis via choline pathway
Organism: Escherichia coli (strain K12)

Class: Amine and polyamine biosynthesis

Member: High-affinity choline transport protein, gene betT (b0314), UniProt P0ABC9
  choline(out) + H(+)(out) => choline(in) + H(+)(in) [RHEA:28843] PMID:1956285
  Regulation: The choline uptake activity is completely inhibited by the protonophore carbonyl cyanide 4-(trifluoromethoxy)phenylhydrazone (FCCP).
  Location: Cell inner membrane; Multi-pass membrane protein
  Evidence for the pathway: curator inference
Regulator: HTH-type transcriptional regulator BetI, gene betI (b0313), UniProt P17446
  Function: Repressor involved in the biosynthesis of the osmoprotectant glycine betaine. It represses transcription of the choline transporter BetT and the genes of BetAB involved in the synthesis of glycine betaine.

Sub-pathway: betaine aldehyde from choline (cytochrome c reductase route)
Step 1 of 1: Oxygen-dependent choline dehydrogenase, gene betA (b0311), UniProt P17444, EC 1.1.99.1, 1.2.1.8
  choline + A = betaine aldehyde + AH2 [RHEA:17433] PMID:3512525
  betaine aldehyde + NAD(+) + H2O = glycine betaine + NADH + 2 H(+) [RHEA:15305] PMID:3512525
  Cofactors: FAD
  Regulation: Activated by high osmotic strength.
  Location: Cell membrane; Peripheral membrane protein
  Evidence for the pathway: by sequence model

Sub-pathway: betaine from betaine aldehyde
Step 1 of 1: Betaine aldehyde dehydrogenase, gene betB (b0312), UniProt P17445, EC 1.2.1.8
  betaine aldehyde + NAD(+) + H2O => glycine betaine + NADH + 2 H(+) [RHEA:15305] PMID:2194570, PMID:3512525
  betaine aldehyde + NADP(+) + H2O => glycine betaine + NADPH + 2 H(+) [RHEA:30067] PMID:2194570, PMID:3512525
  Cofactors: K(+)
  Regulation: Aldehydes with apolar groups are the most effective inhibitors. N-Methylated compounds are also inhibitory, but to a much lesser degree than the aldehydes. The alcohols are more inhibitory than the corresponding acids, and the inhibitory effect increases with the degree of methylation from ethanolamine to choline.
  Evidence for the pathway: by sequence model
